Organism: Saccharomyces cerevisiae S288C
Source: YHTP2008, clusters from affinity purification and mass spectrometry

Subunits:
ATP12
FMC1

Complex: High-throughput cluster 260